MNXR157843: Acetylation of Glycine

Reaction: acetyl-CoA + glycine = H(+) + N-acetylglycine + CoA
Mass and charge balanced.

The same reaction in each source database:
- BiGG GLYACm (Acetylation of Glycine): Coenzyme A + H+ + Acetyl-Glycine = Acetyl-CoA + Glycine
- VMH GLYACm: Acetyl-CoA + Glycine => h + Coenzyme A + Acetyl-Glycine
